iAT_PLT_636: Valine, Leucine, and Isoleucine Metabolism
Organism: Homo sapiens
21 reactions and 23 genes.

- 2-Oxoglutarate + L-Valine <=> 3-Methyl-2-oxobutanoate + L-Glutamate in the cytosol. Valine transaminase (EC 2.6.1.42, 2.6.1.6), encoded by BCAT1.
- 2-Oxoglutarate + L-Isoleucine <=> (S)-3-Methyl-2-oxopentanoate + L-Glutamate in the cytosol. Isoleucine transaminase (EC 2.6.1.42), encoded by BCAT1.
- (S)-3-Methyl-2-oxopentanoate + CoA + NAD+ => 2-Methylbutanoyl-CoA + CO2 + NADH in the mitochondria. 2-oxoisovalerate dehydrogenase (acylating; 3-methyl-2-oxopentanoate), mitochondrial (EC 1.2.1.25), encoded by (BCKDHB and BCKDHA) and DBT and DLD.
- 2-Methylbutanoyl-CoA + FAD => Trans-2-Methylbut-2-enoyl-CoA + FADH2 in the mitochondria. 2-methylacyl-coa dehydrogenase, trans-2-Methylbut-2-enoyl-CoA forming (EC 1.3.99.3), encoded by ACADM or ACADSB.
- Trans-2-Methylbut-2-enoyl-CoA + H2O <=> (S)-3-Hydroxy-2-methylbutyryl-CoA in the mitochondria. Enoyl-coa hydratase, 3-Hydroxy-2-methylbutyryl-CoA forming (EC 4.2.1.17), encoded by HADHB and ECHS1 and HADHA.
- (S)-3-Hydroxy-2-methylbutyryl-CoA + NAD+ <=> 2-Methyl-3-acetoacetyl-CoA + H+ + NADH in the mitochondria. (2S,3S)-3-hydroxy-2-methylbutanoyl-CoA:NAD+ oxidoreductase (EC 1.1.1.35, 1.1.1.178), encoded by HSD17B10.
- 2-Methyl-3-acetoacetyl-CoA + CoA <=> Acetyl-CoA + Propanoyl-CoA in the mitochondria. Acetyl-CoA C-acyltransferase (EC 2.3.1.9, 2.3.1.16), encoded by ACAT1.
- ATP + Bicarbonate + Propanoyl-CoA => ADP + H+ + (S)-Methylmalonyl-CoA + Phosphate in the mitochondria. Propionyl-CoA carboxylase, mitochondrial (EC 6.4.1.3), encoded by PCCB and PCCA.
- (R)-Methylmalonyl-CoA <=> (S)-Methylmalonyl-CoA in the mitochondria. Methylmalonyl-CoA epimerase/racemase (EC 5.1.99.1), encoded by MCEE.
- 3-Methyl-2-oxobutanoate + CoA + NAD+ => CO2 + Isobutyryl-CoA + NADH in the mitochondria. 2-oxoisovalerate dehydrogenase (acylating; 3-methyl-2-oxobutanoate), mitochondrial (EC 1.2.1.25), encoded by (BCKDHB and BCKDHA) and DBT and DLD.
- FAD + Isobutyryl-CoA => 2-Methylprop-2-enoyl-CoA + FADH2 in the mitochondria. 2-methylacyl-coa dehydrogenase, 2-Methylprop-2-enoyl-CoA forming (EC 1.3.99.3), encoded by ACAD8 or ACADM.
- 2-Methylprop-2-enoyl-CoA + H2O <=> (S)-3-Hydroxyisobutyryl-CoA in the mitochondria. Enoyl-coa hydratase, 3-Hydroxyisobutyryl-CoA forming (EC 4.2.1.17), encoded by HADHB and ECHS1 and HADHA.
- (S)-3-Hydroxyisobutyryl-CoA + H2O => 3-Hydroxy-2-methylpropanoate + CoA + H+ in the mitochondria. 3-hydroxyisobutyryl-CoA hydrolase, mitochondrial (EC 3.1.2.4), no gene assigned.
- 3-Hydroxy-2-methylpropanoate + NAD+ <=> 2-Methyl-3-oxopropanoate + H+ + NADH in the mitochondria. 3-hydroxyisobutyrate dehydrogenase, mitochondrial (EC 1.1.1.31), encoded by HIBADH.
- 2-Methyl-3-oxopropanoate + CoA + NAD+ => H+ + (R)-Methylmalonyl-CoA + NADH in the mitochondria. Malonate-semialdehyde dehydrogenase (acetylating), mitochondrial (EC 1.2.1.18), no gene assigned.
- (R)-Methylmalonyl-CoA <=> Succinyl-CoA in the mitochondria. Methylmalonyl-CoA mutase (EC 5.4.99.2), encoded by MMUT.
- Acetoacetate + Succinyl-CoA <=> Acetoacetyl-CoA + Succinate in the mitochondria. 3-oxoacid CoA-transferase (EC 2.8.3.5), encoded by OXCT1.
- 4-Methyl-2-oxopentanoate + CoA + NAD+ => CO2 + Isovaleryl-CoA + NADH in the mitochondria. 2-oxoisovalerate dehydrogenase (acylating; 4-methyl-2-oxopentaoate), mitochondrial (EC 1.2.1.25), encoded by (BCKDHB and BCKDHA) and DBT and DLD.
- FAD + Isovaleryl-CoA => 3-Methylbut-2-enoyl-CoA + FADH2 in the mitochondria. Isovaleryl-coa dehydrogenase (EC 1.3.99.10, 1.3.8.7, 1.3.8.4), encoded by IVD.
- 3-Methylbut-2-enoyl-CoA + ATP + Bicarbonate <=> 3-Methylglutaconyl-CoA + ADP + H+ + Phosphate in the mitochondria. Methylcrotonoyl-CoA carboxylase, mitochondrial (EC 6.4.1.4), encoded by MCCC1 and MCCC2.
- 3-Methylglutaconyl-CoA + H2O <=> Hydroxymethylglutaryl CoA in the mitochondria. Methylglutaconyl-coa hydratase (EC 4.2.1.18), encoded by AUH.